# HPN
Organism: Homo sapiens

Complexes listed under this subunit:
- HPN x2 [PDB; PDB:1p57, PDB:3t2n, PDB:1o5f, PDB:1o5e]